phosphatidylinositol-3,4,5-trisphosphate-dependent Rac exchanger 1 protein
KEGG ortholog K12365
Symbol: PREX1

[Pathways]
  Chemokine signaling pathway (map04062)
  Kaposi sarcoma-associated herpesvirus infection (map05167)

[Genes in model organisms]
  Homo sapiens (human): PREX1
  Mus musculus (house mouse): Prex1
  Rattus norvegicus (rat): Prex1
  Danio rerio (zebrafish): prex1

[References]
  Welch HC et al. P-Rex1, a PtdIns(3,4,5)P3- and Gbetagamma-regulated guanine-nucleotide exchange factor for Rac. Cell 108:809-21 (2002) doi:10.1016/s0092-8674(02)00663-3
  Welch HC et al. P-Rex1 regulates neutrophil function. Curr Biol 15:1867-73 (2005) doi:10.1016/j.cub.2005.09.050
